Causal activity model. Organism: Mus musculus.

1. riboflavin transmembrane transporter activity, enabled by Slc52a2 [PMID 23911957, PMID 26791833]
   ends in: cytosol [PMID 23911957, PMID 26791833]
   occurs in: plasma membrane [PMID 26791833]
   part of: biosynthetic process (primary output FAD; primary input riboflavin(1-)) [PMID 23911957, PMID 26791833]
   primary input: riboflavin(1-) [PMID 23911957, PMID 26791833]
   starts from: extracellular region [PMID 23911957, PMID 26791833]
   provides input for step 3 (Rfk riboflavin kinase activity)
2. riboflavin transmembrane transporter activity, enabled by Slc52a3 [PMID 26660539]
   ends in: cytosol [PMID 26660539]
   occurs in: plasma membrane [PMID 26660539]
   part of: biosynthetic process (primary output FAD; primary input riboflavin(1-)) [PMID 33116204]
   primary input: riboflavin(1-) [PMID 26660539]
   starts from: extracellular region [PMID 26660539]
   provides input for step 3 (Rfk riboflavin kinase activity)
3. riboflavin kinase activity, enabled by Rfk [PMID 6246391]
   occurs in: cytosol [PMID 28402850, PMID 6246391]
   part of: biosynthetic process (primary output FAD; primary input riboflavin(1-)) [PMID 24272050]
   provides input for step 4 (Flad1 FMN adenylyltransferase activity)
4. FMN adenylyltransferase activity, enabled by Flad1 [PMID 13584389, PMID 16643857]
   occurs in: cytosol [PMID 13584389]
   output: FAD [PMID 28402850]
   part of: biosynthetic process (primary output FAD; primary input riboflavin(1-)) [PMID 28402850]

Gene products: Flad1, Rfk, Slc52a2, Slc52a3

Model: Vitamin B2 (riboflavin) metabolic process to FAD (Mouse)